HRASLS2 (Phospholipase A and acyltransferase 2, Q9NWW9), Homo sapiens
============================================================

Lipid metabolism enzyme curated in SwissLipids (SLP:000001075). Curated reactions: 19.

- 1,2-dihexadecanoyl-sn-glycero-3-phosphocholine + H2O => 1-hexadecanoyl-sn-glycero-3-phosphocholine + hexadecanoate + H+ [RHEA:41224]
- 1,2-dihexadecanoyl-sn-glycero-3-phosphocholine + H2O => H+ + hexadecanoate + 2-hexadecanoyl-sn-glycero-3-phosphocholine [RHEA:40488]
- 1-hexadecanoyl-2-(9Z-octadecenoyl)-sn-glycero-3-phosphocholine + H2O => 2-(9Z-octadecenoyl)-sn-glycero-3-phosphocholine + hexadecanoate + H+ [RHEA:38784]
- 1-hexadecanoyl-2-(9Z-octadecenoyl)-sn-glycero-3-phosphocholine + H2O => (9Z)-octadecenoate + H+ + 1-hexadecanoyl-sn-glycero-3-phosphocholine [RHEA:38780]
- 1-hexadecanoyl-2-(5Z,8Z,11Z,14Z-eicosatetraenoyl)-sn-glycero-3-phosphocholine + H2O => 2-(5Z,8Z,11Z,14Z-eicosatetraenoyl)-sn-glycero-3-phosphocholine + hexadecanoate + H+ [RHEA:40572]
- H2O + 1-hexadecanoyl-2-(9Z,12Z-octadecadienoyl)-sn-glycero-3-phosphoethanolamine => 1-hexadecanoyl-sn-glycero-3-phosphoethanolamine + (9Z,12Z)-octadecadienoate + H+ [RHEA:40816]
- 1-hexadecanoyl-2-(9Z,12Z-octadecadienoyl)-sn-glycero-3-phosphoethanolamine + H2O => 2-(9Z,12Z-octadecadienoyl)-sn-glycero-3-phosphoethanolamine + H+ + hexadecanoate [RHEA:45165]
- 1-hexadecanoyl-2-(5Z,8Z,11Z,14Z-eicosatetraenoyl)-sn-glycero-3-phosphoethanolamine + H2O => H+ + (5Z,8Z,11Z,14Z)-eicosatetraenoate + 1-hexadecanoyl-sn-glycero-3-phosphoethanolamine [RHEA:40432]
- H2O + 1-hexadecanoyl-2-(5Z,8Z,11Z,14Z-eicosatetraenoyl)-sn-glycero-3-phosphoethanolamine => hexadecanoate + H+ + 2-(5Z,8Z,11Z,14Z-eicosatetraenoyl)-sn-glycero-3-phosphoethanolamine [RHEA:41349]
- 1,2-dihexadecanoyl-sn-glycero-3-phosphocholine + 1,2-di-(9Z-octadecenoyl)-sn-glycero-3-phosphoethanolamine => H+ + 1,2-di(9Z-octadecenoyl)-sn-glycero-3-phospho-(N-hexadecanoyl)-ethanolamine + 2-hexadecanoyl-sn-glycero-3-phosphocholine [RHEA:45173]
- 1,2-di-(9Z-octadecenoyl)-sn-glycero-3-phosphoethanolamine + 1,2-dihexadecanoyl-sn-glycero-3-phosphocholine => H+ + 1,2-di(9Z-octadecenoyl)-sn-glycero-3-phospho-(N-hexadecanoyl)-ethanolamine + 1-hexadecanoyl-sn-glycero-3-phosphocholine [RHEA:45177]
- 1 H2O + 1 1-hexanoyl-2-acyl-sn-glycero-3-phosphocholine => 1 H+ + 1 1-hexanoyl-sn-glycero-3-phosphocholine + 1 Fatty acids [RHEA:53501]
- 1 1,2-diheptadecanoyl-sn-glycero-3-phosphoethanolamine + 1 1-(9Z-octadecenoyl)-2-hexadecanoyl-sn-glycero-3-phosphocholine => 1 H+ + 1 N-hexadecanoyl-1,2-diheptadecanoyl-sn-glycero-3-phosphoethanolamine + 1 1-(9Z-octadecenoyl)-sn-glycero-3-phosphocholine [RHEA:53525]
- 1 1-(9Z-octadecenoyl)-2-hexadecanoyl-sn-glycero-3-phosphocholine + 1 1,2-diheptadecanoyl-sn-glycero-3-phosphoethanolamine => 1 N-(9Z-octadecenoyl)-1,2-diheptadecanoyl-sn-glycero-3-phosphoethanolamine + 1 H+ + 1 2-hexadecanoyl-sn-glycero-3-phosphocholine [RHEA:53529]
- 1 1,2-dihexanoyl-sn-glycero-3-phosphocholine + 1 1,2-diheptanoyl-sn-glycero-3-phosphocholine => 1 1-hexanoyl-2-heptanoyl-sn-glycero-3-phosphocholine + 1 1-heptanoyl-2-hexanoyl-sn-glycero-3-phosphocholine [RHEA:54485]
- 1 1,2-dihexadecanoyl-sn-glycero-3-phosphocholine + 1 1,2-diheptanoyl-sn-glycero-3-phosphocholine => 1 1-heptanoyl-2-hexadecanoyl-sn-glycero-3-phosphocholine + 1 1-hexadecanoyl-2-heptanoyl-sn-glycero-3-phosphocholine [RHEA:54489]
- 1 1,2-diheptanoyl-sn-glycero-3-phosphocholine + 1 1,2-dihexanoyl-sn-glycero-3-phosphoethanolamine => 1 1-hexanoyl-2-heptanoyl-sn-glycero-3-phosphocholine + 1 1-heptanoyl-2-hexanoyl-sn-glycero-3-phosphoethanolamine [RHEA:54493]
- 1 1-hexanoyl-2-acyl-sn-glycero-3-phosphocholine + 1 H2O => 1 H+ + 1 hexanoate + 1 2-acyl-sn-glycero-3-phosphocholine [RHEA:53497]
- 1 1,2-dihexanoyl-sn-glycero-3-phosphoethanolamine + 1 2-heptanoyl-sn-glycero-3-phosphocholine => 1 1-hexanoyl-2-heptanoyl-sn-glycero-3-phosphocholine + 1 hexanoyl-sn-glycero-3-phosphoethanolamine [RHEA:54545]